Reaction: glycine (MNXM29) + glyoxylate (MNXM69) = (3S)-3-hydroxy-D-aspartate (MNXM5371)
Mass and charge balanced.
Compounds:
- glycine (MNXM29; chebi:57305), C2H5NO2, charge 0, SMILES [NH3+]CC(=O)[O-]
- glyoxylate (MNXM69; chebi:36655), C2HO3, charge -1, SMILES O=CC(=O)[O-]
- (3S)-3-hydroxy-D-aspartate (MNXM5371; chebi:60894), C4H6NO5, charge -1, SMILES [NH3+][C@@H](C(=O)[O-])[C@H](O)C(=O)[O-]

The same reaction in each source database:
- KEGG: D-erythro-3-Hydroxyaspartate <=> Glycine + Glyoxylate
- MetaCyc: (3S)-3-hydroxy-D-aspartate = glycine + glyoxylate
- Rhea: (3S)-3-hydroxy-D-aspartate = glyoxylate + glycine
- ModelSEED: D-erythro-3-Hydroxyaspartate = Glycine + Glyoxalate

Names: D-erythro-3-hydroxyaspartate glyoxylate-lyase (glycine-forming); 3-hydroxy-D-aspartate aldolase; 3-hydroxy-D-aspartate glyoxylate-lyase (glycine-forming); D-3-hydroxyaspartate aldolase; R09718
EC numbers: 4.1.3.41 (3-hydroxy-D-aspartate aldolase)
Source identifiers: KEGG R09718, MetaCyc 3-HYDROXYASPARTATE-ALDOLASE-RXN, Rhea 27934, ModelSEED rxn16564
MetaNetX MNXR113130
